Organism: Sarocladium oryzae MST-FP2085

Genes, in cluster order
- cerI (WVX52175.1): fatty acid synthase subunit alpha CerI
- cerH (WVX52179.1): transcription factor CerH
- cerG (WVX52176.1): major facilitator superfamily transporter CerG
- cerF (WVX52177.1): FAD-linked oxidoreductase CerF
- cerE (WVX52180.1): medium-chain dehydrogenase/reductase CerE
- cerP1 (WVX52173.1): cytochrome P450 monooxygenase CerP1
- cerJ (WVX52173.1): cytochrome b5-like reductase CerJ
- cerP2 (WVX52173.1): cytochrome P450 monooxygenase CerP2
- cerD (WVX52173.1): amidotransferase CerD
- cerC (WVX52181.1): medium-chain dehydrogenase/reductase CerC
- cerB (WVX52182.1): thioesterase CerB
- cerA (WVX52174.1): polyketide synthase CerA

References: PMID 39363718

The cluster makes cerulenin (FunBGCs FBGC00748).